Extrapyramidal Disorders
Organism: Homo sapiens
Source: DisGeNet, disease

Members (12):
1. CYP2D6, DRD2, DRD3, HTR2A, MICU1, PDE8B, PDGFB, PDGFRB, PRL, SLC19A3, SLC20A2, XPR1